Relations between molecules in a Homo sapiens pathway from Biofactoid.
Pathway Commons derived these pairs by rule from the database's reactions. Any PMIDs belong to those reactions, and may not test the pair.

KEAP1 changes the state of NFE2L2 [PMID 15282312, 15367669, 32284348].

Genes (2): KEAP1, NFE2L2

Pathway: The selective autophagy substrate p62 activates the stress responsive transcription factor Nrf2 through inactivation of Keap1.